Organism: Homo sapiens
Source: OmniPath curated transcription factor targets

Targets, with the resources that list them (4):
- MIF (macrophage migration inhibitory factor): CollecTRI, DoRothEA, ExTRI, GEREDB, TFactS, TRRUST; PMID 20383199
- NCF1 (neutrophil cytosolic factor 1): CollecTRI, DoRothEA, DoRothEA-A, GOA, SIGNOR, TFactS, TRRUST; PMID 15024088, 18258815
- CDKN1A (cyclin dependent kinase inhibitor 1A): CollecTRI, DoRothEA, ExTRI, TFactS, TRRUST; PMID 10030670, 11748232
- DNMT1 (DNA methyltransferase 1): CollecTRI, DoRothEA, ExTRI, TRRUST; PMID 23249948

Transcription factor: HBP1 (HMG-box transcription factor 1)
